hsa-miR-3151-3p
Mus musculus, miRTarBase

Content: experimentally tested microRNA to target interactions; genes are those of the organism named

Weak evidence from HITS-CLIP聽, PMID 24038734 (2):
- Ankrd69 (ankyrin repeat domain 69)
- Hmox1 (heme oxygenase 1)
